# E2F6-DP1 transcriptional repressor complex
Organism: Homo sapiens
Complex Portal accession: CPX-2552

Transcriptional repressor complex which binds DNA with a preference for the 5'-TTTCCCGC-3' E2F recognition site. E2F6 lacks the transcriptional activation and Retinoblastoma family pocket protein binding domains present in related E2F family members. During S-phase, the complex interacts with E2F target genes that are activated at G1/S, thus restricting their expression and promoting progression through the cell cycle

Gene Ontology: negative regulation of transcription by RNA polymerase II (GO:0000122); nucleus (GO:0005634); RNA polymerase II transcription repressor complex (GO:0090571); sequence-specific DNA binding (GO:0043565)

Components:
1. E2F6 (Transcription factor E2F6, UniProt O75461)
2. TFDP1 (Transcription factor Dp-1, UniProt Q14186)

Comment: PSI-XML 2.5 interaction id 4143
Reactome: R-HSA-8953103
Evidence: physical interaction evidence used in manual assertion (ECO:0000353); intact:EBI-10550336
References: PMID 9704927, PMID 23954429